Relations of Homo sapiens STARD3 in Recon X, through Pathway Commons
These relations were computed from reaction records, so a cited paper may support only one of the underlying steps.

STARD3 catalyses a step that follows the step catalysed by STS [PMID 1606923, 10049998, 12070139, 12370263, 12770731].
STARD3 catalyses a step that precedes the step catalysed by CYP11A1 [PMID 12070139, 12370263, 12770731, 16232916]; CYP27A1 [PMID 12070139, 12370263, 12770731]; STS [PMID 1606923, 10049998, 12070139, 12370263, 12770731].
STARD3 controls transport of the chemical cholesterol [PMID 12070139, 12370263, 12770731].